BioModels MODEL1703060000: Ahmad2017 - Genome-scale metabolic model (iGT736) of Geobacillus thermoglucosidasius (C56-YS93) (part 2 of 5)

Ahmad2017 - Genome-scale metabolic model (iGT736) of Geobacillus thermoglucosidasius (C56-YS93)
This model is described in the article:
A Genome Scale Model of Geobacillus thermoglucosidasius (C56-YS93) reveals its biotechnological potential on rice straw hydrolysate
Ahmad Ahmada, Hassan B. Hartmanb, S. Krishnakumara, David A. Fellb, Mark G. Poolmanb, Shireesh Srivastavaa
Journal of Biotechnology
Abstract:
Rice straw is a major crop residue which is burnt in many countries, creating significant air pollution. Thus, alternative routes for disposal of rice straw are needed. Biotechnological treatment of rice straw hydrolysate has potential to convert this agriculture waste into valuable biofuel(s) and platform chemicals. Geobacillus thermoglucosidasius is a thermophile with properties specially suited for use as a biocatalyst in lignocellulosic bioprocesses, such as high optimal temperature and tolerance to high levels of ethanol. However, the capabilities of Geobacillus thermoglucosidasius to utilize sugars in rice straw hydrolysate for making bioethanol and other platform chemicals have not been fully explored. In this work, we have created a genome scale metabolic model (denoted iGT736) of the organism containing 736 gene products, 1159 reactions and 1163 metabolites. The model was validated both by purely theoretical approaches and by comparing the behaviour of the model to previously published experimental results. The model was then used to determine the yields of a variety of platform chemicals from glucose and xylose — two primary sugars in rice straw hydrolysate. A comparison with results from a model of Escherichia coli shows that Geobacillus thermoglucosidasius is capable of producing a wider range of products, and that for the products also produced by Escherichia coli, the yields are comparable. We also discuss strategies to utilise arabinose, a minor component of rice straw hydrolysate, and propose additional reactions to lead to the synthesis of xylitol, not currently produced by Geobacillus thermoglucosidasius. Our results provide additional motivation for the current exploration of the industrial potential of Geobacillus thermoglucosidasius and we make our model publicly available to aid the development of metabolic engineering strategies for this organism.

- D-METHYL-MALONYL-COA: symbol met_627; initial 1e-07
- D-MYO-INOSITOL-1-MONOPHOSPHATE: symbol met_628; initial 1e-07
- D-MYO-INOSITOL-4-PHOSPHATE: symbol met_629; initial 1e-07
- D-PROLINE: symbol met_630; initial 1e-07
- D-Ribopyranose: symbol met_631; initial 1e-07
- D-SEDOHEPTULOSE-7-P: symbol met_632; initial 1e-07
- D-TAGATURONATE: symbol met_633; initial 1e-07
- D-XYLULOSE: symbol met_634; initial 1e-07
- DADP: initial 1e-07
- DAMP: initial 1e-07
- DATP: initial 1e-07
- DCDP: initial 1e-07
- DCMP: initial 1e-07
- DCTP: initial 1e-07
- DEAMIDO-NAD: symbol met_641; initial 1e-07
- DEHYDROQUINATE: initial 1e-07
- DELTA1-PIPERIDEINE-2-6-DICARBOXYLATE: symbol met_643; initial 1e-07
- DELTA3-ISOPENTENYL-PP: symbol met_644; initial 1e-07
- DEOXY-D-RIBOSE-1-PHOSPHATE: symbol met_645; initial 1e-07
- DEOXY-RIBOSE-5P: symbol met_646; initial 1e-07
- DEOXYADENOSINE: initial 1e-07
- DEOXYCYTIDINE: initial 1e-07
- DEOXYGUANOSINE: initial 1e-07
- DEOXYINOSINE: initial 1e-07
- DEOXYURIDINE: initial 1e-07
- DEOXYXYLULOSE-5P: symbol met_652; initial 1e-07
- DEPHOSPHO-COA: symbol met_653; initial 1e-07
- DETHIOBIOTIN: initial 1e-07
- DGDP: initial 1e-07
- DGMP: initial 1e-07
- DGR: initial 1e-07
- DGR_15iso: initial 1e-07
- DGR_16iso: initial 1e-07
- DGR_17iso: initial 1e-07
- DGTP: initial 1e-07
- DI-H-OROTATE: symbol met_662; initial 1e-07
- DI-H-URACIL: symbol met_663; initial 1e-07
- DIACETYLCHITOBIOSE-6-PHOSPHATE: symbol met_664; initial 1e-07
- DIAMINO-OH-PHOSPHORIBOSYLAMINO-PYR: symbol met_665; initial 1e-07
- DIAMINONONANOATE: initial 1e-07
- DIHYDRO-DIOH-BENZOATE: symbol met_667; initial 1e-07
- DIHYDRO-NEO-PTERIN: symbol met_668; initial 1e-07
- DIHYDRO-THYMINE: symbol met_669; initial 1e-07
- DIHYDROFOLATE: initial 1e-07
- DIHYDROLIPOAMIDE: initial 1e-07
- DIHYDRONEOPTERIN-P: symbol met_672; initial 1e-07
- DIHYDRONEOPTERIN-P3: symbol met_673; initial 1e-07
- DIHYDROPTERIN-CH2OH-PP: symbol met_674; initial 1e-07
- DIHYDROSIROHYDROCHLORIN: initial 1e-07
- DIHYDROXY-ACETONE-PHOSPHATE: symbol met_676; initial 1e-07
- DIHYDROXY-BUTANONE-P: symbol met_677; initial 1e-07
- DIHYDROXYACETONE: initial 1e-07
- DIHYDROXYNAPHTHOATE: initial 1e-07
- DIHYDROXYPENTANEDIONE: initial 1e-07
- DIHYDROXYPHENYLGLYCOLALDEHYDE: initial 1e-07
- DIMETHYL-D-RIBITYL-LUMAZINE: symbol met_682; initial 1e-07
- DIMETHYLBENZIMIDAZOLE: initial 1e-07
- DITP: initial 1e-07
- DPG: initial 1e-07
- DTDP-D-GLUCOSE: symbol met_686; initial 1e-07
- DTDP-DEOH-DEOXY-GLUCOSE: symbol met_687; initial 1e-07
- DTDP-DEOH-DEOXY-MANNOSE: symbol met_688; initial 1e-07
- DTDP-RHAMNOSE: symbol met_689; initial 1e-07
- DUDP: initial 1e-07
- DUMP: initial 1e-07
- DUTP: initial 1e-07
- Decanoyl-ACPs: symbol met_693; initial 1e-07
- ERYTHRONATE-4P: symbol met_694; initial 1e-07
- ERYTHROSE-4P: symbol met_695; initial 1e-07
- ETF-Oxidized: symbol met_696; initial 1e-07
- ETF-Reduced: symbol met_697; initial 1e-07
- ETHANAMINE: initial 1e-07
- ETHANOL-AMINE: symbol met_699; initial 1e-07
- ETOH: initial 1e-07
- ETR-Quinols: symbol met_701; initial 1e-07
- ETR-Quinones: symbol met_702; initial 1e-07
- FAD: initial 1e-07
- FADH2: initial 1e-07
- FARNESYL-PP: symbol met_705; initial 1e-07
- FE+2: symbol met_706; initial 1e-07
- FERRICYTOCHROME-B5: symbol met_707; initial 1e-07
- FERROCYTOCHROME-B5: symbol met_708; initial 1e-07
- FERULOYL-COA: symbol met_709; initial 1e-07
- FMN: initial 1e-07
- FMNH2: initial 1e-07
- FORMALDEHYDE: initial 1e-07
- FORMAMIDE: initial 1e-07
- FORMATE: initial 1e-07
- FORMYL-COA: symbol met_715; initial 1e-07
- FORMYL-THF-GLU-N: symbol met_716; initial 1e-07
- FRU1P: initial 1e-07
- FRUCTOSE-16-DIPHOSPHATE: symbol met_718; initial 1e-07
- FRUCTOSE-6P: symbol met_719; initial 1e-07
- FRUCTURONATE: initial 1e-07
- FUM: initial 1e-07
- G3P: initial 1e-07
- GALACTITOL: initial 1e-07
- GALACTOSE: initial 1e-07
- GALACTOSE-1P: symbol met_725; initial 1e-07
- GAP: initial 1e-07
- GDP: initial 1e-07
- GDP-D-GLUCOSE: symbol met_728; initial 1e-07
- GDP-MANNOSE: symbol met_729; initial 1e-07
- GDP-TP: symbol met_730; initial 1e-07
- GERANYL-PP: symbol met_731; initial 1e-07
- GERANYLGERANYL-PP: symbol met_732; initial 1e-07
- GLC: initial 1e-07
- GLC-1-P: symbol met_734; initial 1e-07
- GLC-6-P: symbol met_735; initial 1e-07
- GLC-D-LACTONE: symbol met_736; initial 1e-07
- GLN: initial 1e-07
- GLT: initial 1e-07
- GLUCONATE: initial 1e-07
- GLUCOSAMINE: initial 1e-07
- GLUCOSAMINE-1P: symbol met_741; initial 1e-07
- GLUTAMATE-1-SEMIALDEHYDE: symbol met_742; initial 1e-07
- GLUTATHIONE: initial 1e-07
- GLY: initial 1e-07
- GLYCERATE: initial 1e-07
- GLYCEROL: initial 1e-07
- GLYCEROL-3P: symbol met_747; initial 1e-07
- GLYCEROPHOSPHOGLYCEROL: initial 1e-07
- GLYCOL: initial 1e-07
- GLYCOLALDEHYDE: initial 1e-07
- GLYCOLLATE: initial 1e-07
- GLYOX: initial 1e-07
- GMP: initial 1e-07
- GTP: initial 1e-07
- GUANINE: initial 1e-07
- GUANOSINE: initial 1e-07
- GUANOSINE-5DP-3DP: symbol met_757; initial 1e-07
- H2CO3: initial 1e-07
- HCN: initial 1e-07
- HCO3: initial 1e-07
- HEXANOYL-COA: symbol met_761; initial 1e-07
- HIS: initial 1e-07
- HISTIDINAL: initial 1e-07
- HISTIDINOL: initial 1e-07
- HMP: initial 1e-07
- HOMO-CYS: symbol met_766; initial 1e-07
- HOMO-SER: symbol met_767; initial 1e-07
- HS: initial 1e-07
- HSCN: initial 1e-07
- HSO3: initial 1e-07
- HYDANTOIN: initial 1e-07
- HYDROGEN-MOLECULE: symbol met_772; initial 1e-07
- HYDROGEN-PEROXIDE: symbol met_773; initial 1e-07
- HYDROQUINONE: initial 1e-07
- HYDROXY-METHYL-BUTENYL-DIP: symbol met_775; initial 1e-07
- HYDROXYMETHYLBILANE: initial 1e-07
- HYDROXYPROPANAL: initial 1e-07
- HYPOTAURINE: initial 1e-07
- HYPOXANTHINE: initial 1e-07
- IDP: initial 1e-07
- ILE: initial 1e-07
- IMIDAZOLE-ACETOL-P: symbol met_782; initial 1e-07
- IMIDAZOLE_ACETALDEHYDE: initial 1e-07
- IMINOASPARTATE: initial 1e-07
- IMP: initial 1e-07
- INDOLE: initial 1e-07
- INDOLE-3-GLYCEROL-P: symbol met_787; initial 1e-07
- INDOLEYL-CPD: symbol met_788; initial 1e-07
- INDOLE_ACETALDEHYDE: initial 1e-07
- INDOLE_ACETATE_AUXIN: initial 1e-07
- INOSINE: initial 1e-07
- ISO-PROPANOL: symbol met_792; initial 1e-07
- ISOBUTANOL: initial 1e-07
- ISOBUTYRYL-COA: symbol met_794; initial 1e-07
- ISOCHORISMATE: initial 1e-07
- ISOVALERYL-COA: symbol met_796; initial 1e-07
- ITP: initial 1e-07
- IsoPalmitate: initial 1e-07
- K-HEXANOYL-COA: symbol met_799; initial 1e-07
- L-1-GLYCEROPHOSPHORYLETHANOL-AMINE: symbol met_800; initial 1e-07
- L-1-LYSOPHOSPHATIDATE: symbol met_801; initial 1e-07
- L-4-HYDROXYGLUTAMATE_SEMIALDEHYDE: symbol met_802; initial 1e-07
- L-5-Monosubstituted-Hydantoins: symbol met_803; initial 1e-07
- L-ALA-GAMMA-D-GLU-DAP: symbol met_804; initial 1e-07
- L-ALPHA-ALANINE: symbol met_805; initial 1e-07
- L-ARABITOL: symbol met_806; initial 1e-07
- L-ARGININO-SUCCINATE: symbol met_807; initial 1e-07
- L-ASPARTATE: symbol met_808; initial 1e-07
- L-ASPARTATE-SEMIALDEHYDE: symbol met_809; initial 1e-07
- L-BETA-ASPARTYL-P: symbol met_810; initial 1e-07
- L-CANALINE: symbol met_811; initial 1e-07
- L-CITRULLINE: symbol met_812; initial 1e-07
- L-CYSTATHIONINE: symbol met_813; initial 1e-07
- L-CYSTEATE: symbol met_814; initial 1e-07
- L-DELTA1-PYRROLINE_5-CARBOXYLATE: symbol met_815; initial 1e-07
- L-GLUTAMATE-5-P: symbol met_816; initial 1e-07
- L-GLUTAMATE_GAMMA-SEMIALDEHYDE: symbol met_817; initial 1e-07
- L-GLYCERALDEHYDE: symbol met_818; initial 1e-07
- L-GULONATE: symbol met_819; initial 1e-07
- L-GULONO-1-4-LACTONE: symbol met_820; initial 1e-07
- L-HISTIDINOL-P: symbol met_821; initial 1e-07
- L-LACTATE: symbol met_822; initial 1e-07
- L-ORNITHINE: symbol met_823; initial 1e-07
- L-PANTOATE: symbol met_824; initial 1e-07
- L-SELENOCYSTEINE: symbol met_825; initial 1e-07
- L-THREONINE-O-3-PHOSPHATE: symbol met_826; initial 1e-07
- L-arabinofuranose: symbol met_827; initial 1e-07
- L-arabinopyranose: symbol met_828; initial 1e-07
- LACTALD: initial 1e-07
- LAUROYLCOA-CPD: symbol met_830; initial 1e-07
- LEU: initial 1e-07
- LINOLEIC_ACID: initial 1e-07
- LINOLENIC_ACID: initial 1e-07
- LINOLENOYL-COA: symbol met_834; initial 1e-07
- LL-DIAMINOPIMELATE: symbol met_835; initial 1e-07
- LYS: initial 1e-07
- Lignoceroyl-ACPs: symbol met_837; initial 1e-07
- Long-Chain-234-Saturated-acyl-CoAs: symbol met_838; initial 1e-07
- Long-Chain-3S-Hydroxyacyl-CoAs: symbol met_839; initial 1e-07
- Long-Chain-Acyl-CoAs: symbol met_840; initial 1e-07
- Long-Chain-Aldehydes: symbol met_841; initial 1e-07
- Long-Chain-Trans-23-Dehydroacyl-CoA: symbol met_842; initial 1e-07
- LysW-C-Terminal-L-Glutamate: symbol met_843; initial 1e-07
- LysW-L-glutamate: symbol met_844; initial 1e-07
- LysW-L-glutamate-5-phosphate: symbol met_845; initial 1e-07
- LysW-L-glutamate-5-semialdehyde: symbol met_846; initial 1e-07
- LysW-L-ornithine: symbol met_847; initial 1e-07
- MAL: initial 1e-07
- MALONATE-S-ALD: symbol met_849; initial 1e-07
- MALONYL-COA: symbol met_850; initial 1e-07
- MALTOHEXAOSE: initial 1e-07
- MALTOPENTAOSE: initial 1e-07
- MALTOSE: initial 1e-07
- MALTOTETRAOSE: initial 1e-07
- MALTOTRIOSE: initial 1e-07
- MANNITOL-1P: symbol met_856; initial 1e-07
- MANNOSE-1P: symbol met_857; initial 1e-07
- MANNOSE-6P: symbol met_858; initial 1e-07
- MELIBIOSE: initial 1e-07
- MENADIOL: initial 1e-07
- MESO-DIAMINOPIMELATE: symbol met_861; initial 1e-07
- MESO-TARTRATE: symbol met_862; initial 1e-07
- MET: initial 1e-07
- METHACRYLYL-COA: symbol met_864; initial 1e-07
- METHYL-GLYOXAL: symbol met_865; initial 1e-07
- METHYL-MALONYL-COA: symbol met_866; initial 1e-07
- METHYLAMINE: initial 1e-07
- METHYLBUT-CPD: symbol met_868; initial 1e-07
- METHYLENE-THF: symbol met_869; initial 1e-07
- METOH: initial 1e-07
- MYO-INOSITOL: symbol met_871; initial 1e-07
- Menaquinones: initial 1e-07
- Mercapturates: initial 1e-07
- N-5-PHOSPHORIBOSYL-ANTHRANILATE: symbol met_874; initial 1e-07
- N-ACETYL-D-GALACTOSAMINE-6-PHOSPHATE: symbol met_875; initial 1e-07
- N-ACETYL-D-GLUCOSAMINE: symbol met_876; initial 1e-07
- N-ACETYL-D-GLUCOSAMINE-1-P: symbol met_877; initial 1e-07
- N-ACETYL-D-GLUCOSAMINE-6-P: symbol met_878; initial 1e-07
- N-ACETYL-GLUTAMYL-P: symbol met_879; initial 1e-07
- N-ACETYL-L-2-AMINO-6-OXO-PIMELATE: symbol met_880; initial 1e-07
- N-ACETYLNEURAMINATE: symbol met_881; initial 1e-07
- N-ALPHA-ACETYLORNITHINE: symbol met_882; initial 1e-07
- N-CARBAMOYLGLYCINE: symbol met_883; initial 1e-07
- N-FORMIMINO-GLYCINE: symbol met_884; initial 1e-07
- N-FORMIMINO-L-GLUTAMATE: symbol met_885; initial 1e-07
- N-SUCCINYLLL-2-6-DIAMINOPIMELATE: symbol met_886; initial 1e-07
- N-acetyl-D-mannosamine: symbol met_887; initial 1e-07
- N2-SUCCINYLGLUTAMATE: symbol met_888; initial 1e-07
- NACMUR: initial 1e-07
- NAD: initial 1e-07
- NADH: initial 1e-07
- NADP: initial 1e-07
- NADPH: initial 1e-07
- NIACINAMIDE: initial 1e-07
- NIACINE: initial 1e-07
- NICOTINAMIDE_NUCLEOTIDE: initial 1e-07
- NICOTINATE_NUCLEOTIDE: initial 1e-07
- NITRATE: initial 1e-07
- NITRIC-OXIDE: symbol met_899; initial 1e-07
- NITRITE: initial 1e-07
- NITROGEN-MOLECULE: symbol met_901; initial 1e-07
- NITROUS-OXIDE: symbol met_902; initial 1e-07
- NMNH: initial 1e-07
- O-PHOSPHO-L-HOMOSERINE: symbol met_904; initial 1e-07
- O-SUCCINYL-L-HOMOSERINE: symbol met_905; initial 1e-07
- O-SUCCINYLBENZOATE: symbol met_906; initial 1e-07
- O-UREIDOHOMOSERINE: symbol met_907; initial 1e-07
- OCTAPRENYL-DIPHOSPHATE: symbol met_908; initial 1e-07
- OH-HEXANOYL-COA: symbol met_909; initial 1e-07
- OH-PYR: symbol met_910; initial 1e-07
- OLEATE-CPD: symbol met_911; initial 1e-07
- OLEOYL-COA: symbol met_912; initial 1e-07
- OROTATE: initial 1e-07
- OROTIDINE-5-PHOSPHATE: symbol met_914; initial 1e-07
- OXALACETIC_ACID: initial 1e-07
- OXALATE: initial 1e-07
- OXALO-SUCCINATE: symbol met_917; initial 1e-07
- OXALYL-COA: symbol met_918; initial 1e-07
- OXIDIZED-GLUTATHIONE: symbol met_919; initial 1e-07
- OXOPENTENOATE: initial 1e-07
- OXYGEN-MOLECULE: symbol met_921; initial 1e-07
- Octanoyl-ACPs: symbol met_922; initial 1e-07
- Ox-Thioredoxin: symbol met_923; initial 1e-07
- Oxidized-Rusticyanins: symbol met_924; initial 1e-07
- Oxidized-ferredoxins: symbol met_925; initial 1e-07
- Oxidized-flavodoxins: symbol met_926; initial 1e-07
- P-AMINO-BENZOATE: symbol met_927; initial 1e-07
- P-HYDROXY-PHENYLPYRUVATE: symbol met_928; initial 1e-07
- P-NITROPHENOL: symbol met_929; initial 1e-07
- P-RIBOSYL-4-SUCCCARB-AMINOIMIDAZOLE: symbol met_930; initial 1e-07
- P3I: initial 1e-07
- PA: initial 1e-07
- PALMITATE: initial 1e-07
- PALMITYL-COA: symbol met_934; initial 1e-07
- PANTETHEINE-P: symbol met_935; initial 1e-07
- PANTOTHENATE: initial 1e-07
- PAPS: initial 1e-07
- PA_15iso: initial 1e-07
- PA_16iso: initial 1e-07
- PA_17iso: initial 1e-07
- PE: initial 1e-07
- PE_15iso: initial 1e-07
- PE_16iso: initial 1e-07
- PE_17iso: initial 1e-07
- PG: initial 1e-07
- PG_15iso: initial 1e-07
- PG_16iso: initial 1e-07
- PG_17iso: initial 1e-07
- PHE: initial 1e-07
- PHENYL-PYRUVATE: symbol met_950; initial 1e-07
- PHENYLACETALDEHYDE: initial 1e-07
- PHENYLACETATE: initial 1e-07
- PHOSPHO-ENOL-PYRUVATE: symbol met_953; initial 1e-07
- PHOSPHORIBOSYL-AMP: symbol met_954; initial 1e-07
- PHOSPHORIBOSYL-ATP: symbol met_955; initial 1e-07
- PHOSPHORIBOSYL-CARBOXY-AMINOIMIDAZOLE: symbol met_956; initial 1e-07
- PHOSPHORIBOSYL-FORMAMIDO-CARBOXAMIDE: symbol met_957; initial 1e-07
- PHOSPHORIBOSYL-FORMIMINO-AICAR-P: symbol met_958; initial 1e-07
- PHOSPHORIBULOSYL-FORMIMINO-AICAR-P: symbol met_959; initial 1e-07
- PHYTOL: initial 1e-07
- PLASTOQUINONE: initial 1e-07
- PORPHOBILINOGEN: initial 1e-07
- PPI: initial 1e-07
- PREPHENATE: initial 1e-07
- PRISTANATE: initial 1e-07
- PRO: initial 1e-07
- PROPANOL: initial 1e-07
- PROPIONAMIDE: initial 1e-07
- PROPIONATE: initial 1e-07
- PROPIONYL-COA: symbol met_970; initial 1e-07
- PROPIONYL-P: symbol met_971; initial 1e-07
- PROTOHEME: initial 1e-07
- PROTON: initial 1e-07; fixed
- PROTON_i: initial 1e-07; fixed
- PROTON_p: initial 1e-07
- PROTOPORPHYRINOGEN: initial 1e-07
- PROTOPORPHYRIN_IX: initial 1e-07
- PRPP: initial 1e-07
- PS: initial 1e-07
- PS_15iso: initial 1e-07
- PS_16iso: initial 1e-07
- PS_17iso: initial 1e-07
- PUTRESCINE: initial 1e-07
- PYROGALLOL: initial 1e-07
- PYRROLINE-HYDROXY-CARBOXYLATE: symbol met_985; initial 1e-07
- PYRUVATE: initial 1e-07
- Palmitate: initial 1e-07
- PeptdGlycan-Prenyl-P-P-GlcNAc-ManNAc-P-Gro-Gro: symbol met_988; initial 1e-07
- Peptidoglycan: initial 1e-07
- Petrosel-2-enoyl-ACPs: symbol met_990; initial 1e-07
- Petroselinoyl-ACPs: symbol met_991; initial 1e-07
- Pi: initial 1e-07
- Plastoquinols: initial 1e-07
- Prenyl-P-P-GlcNAc-ManNAc-P-Gro: symbol met_994; initial 1e-07
- Prenyl-P-P-GlcNAc-ManNAc-P-Gro-Gro: symbol met_995; initial 1e-07
- Purine-ribonucleosides-5-PP: symbol met_996; initial 1e-07
- Purine-ribonucleosides-5-PPP: symbol met_997; initial 1e-07
- QUINOLINATE: initial 1e-07
- R-1-AMINOPROPAN-2-YL-PHOSPHATE: symbol met_999; initial 1e-07
- R-2-METHYLACYL-COA: symbol met_1000; initial 1e-07
- R-3-Hydroxypalmitoyl-ACPs: symbol met_1001; initial 1e-07
- R-3-hydroxyarachidoyl-ACPs: symbol met_1002; initial 1e-07
- R-3-hydroxycerotoyl-ACPs: symbol met_1003; initial 1e-07
- R-3-hydroxydodecanoyl-ACPs: symbol met_1004; initial 1e-07
- R-3-hydroxyhexanoyl-ACPs: symbol met_1005; initial 1e-07
- R-3-hydroxylignoceroyl-ACPs: symbol met_1006; initial 1e-07
- R-3-hydroxystearoyl-ACPs: symbol met_1007; initial 1e-07
- R-4-PHOSPHOPANTOTHENOYL-L-CYSTEINE: symbol met_1008; initial 1e-07
- RHAMNULOSE-1P: symbol met_1009; initial 1e-07
- RIBOFLAVIN: initial 1e-07
- RIBOSE-1P: symbol met_1011; initial 1e-07
- RIBULOSE-5P: symbol met_1012; initial 1e-07
- Red-Thioredoxin: symbol met_1013; initial 1e-07
- Reduced-Rusticyanins: symbol met_1014; initial 1e-07
- Reduced-ferredoxins: symbol met_1015; initial 1e-07
- Reduced-flavodoxins: symbol met_1016; initial 1e-07
- S-2-METHYLACYL-COA: symbol met_1017; initial 1e-07
- S-3-HYDROXYBUTANOYL-COA: symbol met_1018; initial 1e-07
- S-ACETYLDIHYDROLIPOAMIDE: symbol met_1019; initial 1e-07
- S-ADENOSYL-4-METHYLTHIO-2-OXOBUTANOATE: symbol met_1020; initial 1e-07
- S-ADENOSYLMETHIONINAMINE: symbol met_1021; initial 1e-07
- S-ADENOSYLMETHIONINE: symbol met_1022; initial 1e-07
- S-Substituted-L-Cysteines: symbol met_1023; initial 1e-07
- S2O3: initial 1e-07
- SALICYLALDEHYDE: initial 1e-07
- SARCOSINE: initial 1e-07
- SELENATE: initial 1e-07
- SELENITE: initial 1e-07
- SELENOHOMOCYSTEINE: initial 1e-07
- SER: initial 1e-07
- SHIKIMATE: initial 1e-07
- SHIKIMATE-5P: symbol met_1032; initial 1e-07
- SIROHEME: initial 1e-07
- SIROHYDROCHLORIN: initial 1e-07
- SN-GERANYLGERANYLGLYCERYL-1-PHOSPHATE: symbol met_1035; initial 1e-07
- SN-GLYCEROL-1-PHOSPHATE: symbol met_1036; initial 1e-07
- SO3: initial 1e-07
- SORBITOL: initial 1e-07
- SPERMIDINE: initial 1e-07
- SS-DIMETHYL-BETA-PROPIOTHETIN: symbol met_1040; initial 1e-07
- STEAROYL-COA: symbol met_1041; initial 1e-07
- SUC: initial 1e-07
- SUC-COA: symbol met_1043; initial 1e-07
- SUCC-S-ALD: symbol met_1044; initial 1e-07
- SUCROSE: initial 1e-07
- SUCROSE-6P: symbol met_1046; initial 1e-07
- SULFATE: initial 1e-07
- SULFO-CYSTEINE: symbol met_1048; initial 1e-07
- SULFOACETALDEHYDE: initial 1e-07
- SUPER-OXIDE: symbol met_1050; initial 1e-07
- Short-Chain-234-Saturated-acyl-CoAs: symbol met_1051; initial 1e-07
- Short-Chain-Trans-23-Dehydroacyl-CoA: symbol met_1052; initial 1e-07
- Starch: initial 1e-07
- T2-C4-DECADIENYL-COA: symbol met_1054; initial 1e-07
- T2-DECENOYL-COA: symbol met_1055; initial 1e-07
- TARTRATE: initial 1e-07
- TARTRONATE-S-ALD: symbol met_1057; initial 1e-07
- TAURINE: initial 1e-07
- TDP: initial 1e-07
- TETRADECANOYL-COA: symbol met_1060; initial 1e-07
- THF: initial 1e-07
- THF-GLU-N: symbol met_1062; initial 1e-07
- THIAMINE: initial 1e-07
- THIAMINE-P: symbol met_1064; initial 1e-07
- THIAMINE-PYROPHOSPHATE: symbol met_1065; initial 1e-07
- THIOCYSTEINE: initial 1e-07
- THR: initial 1e-07
- THREO-DS-ISO-CITRATE: symbol met_1068; initial 1e-07
- THYMIDINE: initial 1e-07
- THYMINE: initial 1e-07
- THZ: initial 1e-07
- THZ-P: symbol met_1072; initial 1e-07
- TMP: initial 1e-07
- TRANS-3-METHYL-GLUTACONYL-COA: symbol met_1074; initial 1e-07
- TREHALOSE-6P: symbol met_1075; initial 1e-07
- TRIMENTHLAMINE-N-O: symbol met_1076; initial 1e-07
- TRIMETHYLAMINE: initial 1e-07
- TRP: initial 1e-07
- TTP: initial 1e-07
- TYR: initial 1e-07
- Teichoic_Acid: initial 1e-07
- Trans-D2-decenoyl-ACPs: symbol met_1082; initial 1e-07
- Trans-D2-hexacos-2-enoyl-ACPs: symbol met_1083; initial 1e-07
- UBIQUINONE-8: symbol met_1084; initial 1e-07
- UDP: initial 1e-07
- UDP-AA-GLUTAMATE: symbol met_1086; initial 1e-07
- UDP-AAGM-DIAMINOHEPTANEDIOATE: symbol met_1087; initial 1e-07
- UDP-ACETYL-CARBOXYVINYL-GLUCOSAMINE: symbol met_1088; initial 1e-07
- UDP-D-GALACTO-14-FURANOSE: symbol met_1089; initial 1e-07
- UDP-D-GALACTURONATE: symbol met_1090; initial 1e-07
- UDP-GLUCURONATE: symbol met_1091; initial 1e-07
- UDP-MANNAC: symbol met_1092; initial 1e-07
- UDP-MANNACA: symbol met_1093; initial 1e-07
- UDP-N-ACETYL-D-GLUCOSAMINE: symbol met_1094; initial 1e-07
- UDP-N-ACETYLMURAMATE: symbol met_1095; initial 1e-07
- UMP: initial 1e-07
- UNDECAPRENYL-DIPHOSPHATE: symbol met_1097; initial 1e-07
- URACIL: initial 1e-07
- URATE: initial 1e-07
- UREA: initial 1e-07
- URIDINE: initial 1e-07
- UROCANATE: initial 1e-07
- UROPORPHYRINOGEN-III: symbol met_1103; initial 1e-07
- UTP: initial 1e-07
- VAL: initial 1e-07
- VANILLYL_MANDELATE: initial 1e-07
- WATER: initial 1e-07; fixed
- XANTHINE: initial 1e-07
- XANTHOSINE: initial 1e-07
- XANTHOSINE-5-PHOSPHATE: symbol met_1110; initial 1e-07
- XYLITOL: initial 1e-07
- XYLULOSE-5-PHOSPHATE: symbol met_1112; initial 1e-07
- cis-cis-D11-23-C42-2-ACPs: symbol met_1113; initial 1e-07
- cis-cis-D11-29-C48-2-ACPs: symbol met_1114; initial 1e-07
- cis-cis-D13-25-C44-2-ACPs: symbol met_1115; initial 1e-07
- cis-cis-D13-31-C50-2-ACPs: symbol met_1116; initial 1e-07
- cis-cis-D15-27-C46-2-ACPs: symbol met_1117; initial 1e-07
- cis-cis-D15-33-C52-2-ACPs: symbol met_1118; initial 1e-07
- cis-cis-D17-29-C48-2-ACPs: symbol met_1119; initial 1e-07
- cis-cis-D17-35-C54-2-ACPs: symbol met_1120; initial 1e-07
- cis-cis-D19-31-C50-2-ACPs: symbol met_1121; initial 1e-07
- cis-cis-D19-37-C56-2-ACPs: symbol met_1122; initial 1e-07
- cis-cis-D21-39-C58-2-ACPs: symbol met_1123; initial 1e-07
- cis-cis-D5-17-C36-2-ACPs: symbol met_1124; initial 1e-07
- cis-cis-D5-23-C42-2-ACPs: symbol met_1125; initial 1e-07
- cis-cis-D7-19-C38-2-ACPs: symbol met_1126; initial 1e-07
- cis-cis-D7-25-C44-2-ACPs: symbol met_1127; initial 1e-07
- cis-cis-D9-21-C40-2-ACPs: symbol met_1128; initial 1e-07
- cis-cis-D9-27-C46-2-ACPs: symbol met_1129; initial 1e-07
- cis-delta11-melissoyl-ACPs: symbol met_1130; initial 1e-07
- cis-delta13-lacceroyl-ACPs: symbol met_1131; initial 1e-07
- cis-delta15-gheddoyl-ACPs: symbol met_1132; initial 1e-07
- cis-delta17-C36-ACPs: symbol met_1133; initial 1e-07
- cis-delta19-C38-ACPs: symbol met_1134; initial 1e-07
- cis-delta5-lignoceroyl-ACPs: symbol met_1135; initial 1e-07
- cis-delta7-cerotoyl-ACPs: symbol met_1136; initial 1e-07
- cis-delta9-montanoyl-ACPs: symbol met_1137; initial 1e-07
- trans-D2-cis-D11-melissoyl-ACPs: symbol met_1138; initial 1e-07
- trans-D2-cis-D13-lacceroyl-ACPs: symbol met_1139; initial 1e-07
- trans-D2-cis-D15-gheddoyl-ACPs: symbol met_1140; initial 1e-07
- trans-D2-cis-D17-C36-ACPs: symbol met_1141; initial 1e-07
- trans-D2-cis-D19-C38-ACPs: symbol met_1142; initial 1e-07
- trans-D2-cis-D5-lignoceroyl-ACPs: symbol met_1143; initial 1e-07
- trans-D2-cis-D7-cerotoyl-ACPs: symbol met_1144; initial 1e-07
- trans-D2-cis-D9-montanoyl-ACPs: symbol met_1145; initial 1e-07
- trans-D2-cis-cis-D11-23-C42-3-ACPs: symbol met_1146; initial 1e-07
- trans-D2-cis-cis-D11-29-C48-3-ACPs: symbol met_1147; initial 1e-07
- trans-D2-cis-cis-D13-25-C44-3-ACPs: symbol met_1148; initial 1e-07
- trans-D2-cis-cis-D13-31-C50-3-ACPs: symbol met_1149; initial 1e-07
- trans-D2-cis-cis-D15-27-C46-3-ACPs: symbol met_1150; initial 1e-07
- trans-D2-cis-cis-D15-33-C52-3-ACPs: symbol met_1151; initial 1e-07
- trans-D2-cis-cis-D17-29-C48-3-ACPs: symbol met_1152; initial 1e-07
- trans-D2-cis-cis-D17-35-C54-3-ACPs: symbol met_1153; initial 1e-07
- trans-D2-cis-cis-D19-31-C50-3-ACPs: symbol met_1154; initial 1e-07
- trans-D2-cis-cis-D19-37-C56-3-ACPs: symbol met_1155; initial 1e-07
- trans-D2-cis-cis-D21-39-C58-3-ACPs: symbol met_1156; initial 1e-07
- trans-D2-cis-cis-D5-17-C36-3-ACPs: symbol met_1157; initial 1e-07
- trans-D2-cis-cis-D5-23-C42-3-ACPs: symbol met_1158; initial 1e-07
- trans-D2-cis-cis-D7-19-C38-3-ACPs: symbol met_1159; initial 1e-07
- trans-D2-cis-cis-D7-25-C44-3-ACPs: symbol met_1160; initial 1e-07
- trans-D2-cis-cis-D9-21-C40-3-ACPs: symbol met_1161; initial 1e-07
- trans-D2-cis-cis-D9-27-C46-3-ACPs: symbol met_1162; initial 1e-07
- trans-delta2-arachidoyl-ACPs: symbol met_1163; initial 1e-07
- trans-delta2-behenoyl-ACPs: symbol met_1164; initial 1e-07
- trans-delta2-lignoceroyl-ACPs: symbol met_1165; initial 1e-07
- x_ACETATE: initial 1e-07; fixed
- x_ALA: initial 1e-07; fixed
- x_ARABINOSE: initial 1e-07; fixed
- x_ARG: initial 1e-07; fixed
- x_ASN: initial 1e-07; fixed
- x_ASP: initial 1e-07; fixed
- x_ATP: initial 1e-07; fixed
- x_AcCoa: initial 1e-07; fixed
- x_Butanal: initial 1e-07; fixed
- x_CIT: initial 1e-07; fixed
- x_CO2: initial 1e-07; fixed
- x_CTP: initial 1e-07; fixed
- x_CYS: initial 1e-07; fixed
- x_DGR: initial 1e-07; fixed
- x_DGR_15iso: initial 1e-07; fixed
- x_DGR_16iso: initial 1e-07; fixed
- x_DGR_17iso: initial 1e-07; fixed
- x_ETHANOL: initial 1e-07; fixed
- x_FAD: initial 1e-07; fixed
- x_FORMATE: initial 1e-07; fixed
- x_GLC: initial 1e-07; fixed
- x_GLN: initial 1e-07; fixed
- x_GLT: initial 1e-07; fixed
- x_GLY: initial 1e-07; fixed
- x_GTP: initial 1e-07; fixed
- x_HIS: initial 1e-07; fixed
- x_ILE: initial 1e-07; fixed
- x_LACTATE: initial 1e-07; fixed
- x_LEU: initial 1e-07; fixed
- x_LYS: initial 1e-07; fixed
- x_MET: initial 1e-07; fixed
- x_MTR: initial 1e-07; fixed
- x_MeTHF: initial 1e-07; fixed
- x_NAD: initial 1e-07; fixed
- x_NADP: initial 1e-07; fixed
- x_NADPH: initial 1e-07; fixed
- x_NH3: initial 1e-07; fixed
- x_O2: initial 1e-07; fixed
- x_PE: initial 1e-07; fixed
- x_PE_15iso: initial 1e-07; fixed
- x_PE_16iso: initial 1e-07; fixed
- x_PE_17iso: initial 1e-07; fixed
- x_PG: initial 1e-07; fixed
- x_PG_15iso: initial 1e-07; fixed
- x_PG_16iso: initial 1e-07; fixed
- x_PG_17iso: initial 1e-07; fixed
- x_PHE: initial 1e-07; fixed
- x_PRO: initial 1e-07; fixed
- x_PYRUVATE: initial 1e-07; fixed
- x_Peptidoglycan: initial 1e-07; fixed
- x_Pi: initial 1e-07; fixed
- x_SER: initial 1e-07; fixed
- x_SO4: initial 1e-07; fixed
- x_SORBITOL: initial 1e-07; fixed
- x_SUC: initial 1e-07; fixed
- x_SucCoA: initial 1e-07; fixed
- x_THR: initial 1e-07; fixed
- x_TRP: initial 1e-07; fixed
- x_TYR: initial 1e-07; fixed
- x_Teichoic_Acid: initial 1e-07; fixed
- x_UDPglc: initial 1e-07; fixed
- x_UTP: initial 1e-07; fixed
- x_VAL: initial 1e-07; fixed
- x_XYLITOL: initial 1e-07; fixed
- x_XYLOSE: initial 1e-07; fixed
- x_clpn: initial 1e-07; fixed
- x_clpn_15iso: initial 1e-07; fixed
- x_clpn_16iso: initial 1e-07; fixed
- x_clpn_17iso: initial 1e-07; fixed
- x_dATP: initial 1e-07; fixed
- x_dCTP: initial 1e-07; fixed
- x_dGTP: initial 1e-07; fixed
- x_dTTP: initial 1e-07; fixed

Reactions
1. 1.1.1.178-RXN: 2-METHYL-3-HYDROXY-BUTYRYL-COA + NAD <=> 2-METHYL-ACETO-ACETYL-COA + NADH + PROTON
2. 1.1.1.274-RXN: CPD-377 + NADP => NADPH + 25-DIDEHYDRO-D-GLUCONATE + PROTON
3. 1.1.1.283-RXN: NADPH + METHYL-GLYOXAL + PROTON => NADP + LACTALD
4. 1.1.1.39-RXN: MAL + NAD <=> CARBON-DIOXIDE + NADH + PYRUVATE
5. 1.1.1.8-RXN: DIHYDROXY-ACETONE-PHOSPHATE + NADH + PROTON => GLYCEROL-3P + NAD
6. 1.12.5.1-RXN: HYDROGEN-MOLECULE + Menaquinones => CPD-12125
7. 1.14.19.1-RXN: STEAROYL-COA + 2 PROTON + 2 FERROCYTOCHROME-B5 + OXYGEN-MOLECULE => 2 FERRICYTOCHROME-B5 + 2 WATER + OLEOYL-COA
8. 1.2.1.2-RXN: FORMATE + NAD => NADH + CARBON-DIOXIDE
9. 1.2.1.65-RXN: NAD + WATER + SALICYLALDEHYDE => NADH + 2 PROTON + CPD-110
10. 1.2.4.4-RXN: 2-KETO-ISOVALERATE + PROTON + BCAA-dehydrogenase-lipoyl <=> BCAA-dehydrogenase-2MP-DH-lipoyl + CARBON-DIOXIDE
11. 1.3.1.2-RXN: NADPH + URACIL + PROTON => NADP + DI-H-URACIL
12. 1.3.1.20-RXN: NADP + CPD-289 <=> NADPH + CATECHOL
13. 1.3.1.54-RXN: CPD-679 + NADP => NADPH + CPD-675 + PROTON
14. 1.4.1.11-RXN: CPD-1067 + NAD + WATER <=> NADH + CPD-159 + PROTON + AMMONIUM
15. 1.4.3.19-RXN: GLY + OXYGEN-MOLECULE <=> HYDROGEN-PEROXIDE + GLYOX + AMMONIUM
16. 1.5.1.20-RXN: 5-METHYL-THF + NAD <=> METHYLENE-THF + NADH
17. 1.6.99.5-RXN: NADH + ETR-Quinones <=> ETR-Quinols + NAD
18. 1.7.2.3-RXN: TRIMETHYLAMINE + 2 Cytochromes-C-Oxidized <=> 2 Cytochromes-C-Reduced + TRIMENTHLAMINE-N-O
19. 1.8.4.8-RXN: Red-Thioredoxin + PAPS => 2 PROTON + 3-5-ADP + SO3 + Ox-Thioredoxin
20. 1.97.1.2-RXN: PYROGALLOL <=> CPD-16
21. 12DGR_15iso_synth1: DGR_15iso + ATP => ADP + PA_15iso
22. 12DGR_15iso_synth2: WATER + PA_15iso <=> DGR_15iso + Pi
23. 12DGR_16_synth1: DGR + ATP => PA + ADP
24. 12DGR_16_synth2: WATER + PA <=> DGR + Pi
25. 12DGR_16iso_synth1: DGR_16iso + ATP => PA_16iso + ADP
26. 12DGR_16iso_synth2: PA_16iso + WATER <=> Pi + DGR_16iso
27. 12DGR_17iso_synth1: DGR_17iso + ATP => ADP + PA_17iso
28. 12DGR_17iso_synth2: WATER + PA_17iso <=> DGR_17iso + Pi
29. 13-PROPANEDIOL-DEHYDROGENASE-RXN: PROTON + NADH + HYDROXYPROPANAL => NAD + CPD-347
30. 1PFRUCTPHOSN-RXN: ATP + FRU1P => FRUCTOSE-16-DIPHOSPHATE + PROTON + ADP
31. 1TRANSKETO-RXN: D-SEDOHEPTULOSE-7-P + GAP <=> XYLULOSE-5-PHOSPHATE + CPD-15318